One subsystem of iWFL_1372, a genome-scale metabolic model of Escherichia coli W: 1 reaction and 1 gene.

1. Tryptophan transaminase, EC 2.6.1.27
   2-Oxoglutarate + L-Tryptophan <-> L-Glutamate + Indolepyruvate C11H8NO3  (cytosol)
   Genes: gsiC [ECW_m0889]

Subsystem: Tryptophan metabolism